crocin (part 1 of 2)
Rattus norvegicus, Comparative Toxicogenomics Database, MeSH C029036

Crocin results in increased expression of protein:
- Bdnf, Vgf (PMID 24401376)
- Cat, Sod1 (PMID 32870427)

Crocin results in increased expression of mRNA:
- Mir29b1, Mir9-1 (PMID 32259551)
- Bdnf (PMID 24401376)

Crocin results in increased activity of protein:
- Cat (PMID 25899501)

Crocin results in decreased activity of protein:
- Cyp2e1 (PMID 25899501)

Crocin results in decreased expression of protein:
- Smad2 (PMID 32259551)

Interactions in context:
- crocin inhibits the reaction [Carbon Tetrachloride results in increased expression of ACTA2 mRNA] (PMID 32633567)
- crocin inhibits the reaction [Carbon Tetrachloride results in increased expression of ACTA2 protein] (PMID 32633567)
- crocin inhibits the reaction [Tartrazine results in increased activity of ALPL protein] (PMID 30657462)
- crocin inhibits the reaction [Blood Glucose results in increased expression of ATG5 protein] (PMID 33021114)
- crocin promotes the reaction [Quercetin inhibits the reaction [Blood Glucose results in increased expression of ATG5 protein]] (PMID 33021114)
- Quercetin promotes the reaction [crocin inhibits the reaction [Blood Glucose results in increased expression of ATG5 protein]] (PMID 33021114)
- crocin inhibits the reaction [Cisplatin results in decreased expression of BAMBI mRNA] (PMID 32259551)
- crocin inhibits the reaction [Arsenic Trioxide results in increased expression of BAX mRNA] (PMID 32920515)
- crocin inhibits the reaction [Arsenic Trioxide results in increased expression of BAX protein] (PMID 32920515)
- crocin inhibits the reaction [Diazinon results in increased expression of BAX mRNA] (PMID 27353299)
- crocin inhibits the reaction [Diazinon results in increased expression of BAX protein] (PMID 23523949, 27353299)
- crocin inhibits the reaction [Malathion results in increased expression of BAX protein] (PMID 35274200)
- crocin inhibits the reaction [Arsenic Trioxide results in decreased expression of BCL2 mRNA] (PMID 32920515)
- crocin inhibits the reaction [Arsenic Trioxide results in decreased expression of BCL2 protein] (PMID 32920515)
- crocin inhibits the reaction [Blood Glucose results in increased expression of BECN1 protein] (PMID 33021114)
- crocin inhibits the reaction [Blood Glucose results in increased phosphorylation of BECN1 protein] (PMID 33021114)
- crocin promotes the reaction [Quercetin inhibits the reaction [Blood Glucose results in increased expression of BECN1 protein]] (PMID 33021114)
- Quercetin promotes the reaction [crocin inhibits the reaction [Blood Glucose results in increased expression of BECN1 protein]] (PMID 33021114)
- crocin affects the reaction [Ethanol results in increased expression of CASP3 mRNA] (PMID 25637687)
- crocin inhibits the reaction [Arsenic Trioxide results in increased expression of CASP3 mRNA] (PMID 32920515)
- crocin inhibits the reaction [Arsenic Trioxide results in increased expression of CASP3 protein] (PMID 32920515)
- crocin inhibits the reaction [Carbon Tetrachloride results in increased activity of CASP3 protein] (PMID 25899501)
- crocin inhibits the reaction [Diazinon results in increased activity of CASP3 protein] (PMID 23523949)
- crocin inhibits the reaction [Diazinon results in increased cleavage of CASP3 protein] (PMID 27353299)
- crocin inhibits the reaction [Diazinon results in increased expression of CASP3 protein modified form] (PMID 23523949)
- crocin inhibits the reaction [Doxorubicin results in increased activity of CASP3 protein] (PMID 26807765)
- crocin inhibits the reaction [Ethanol results in increased activity of CASP3 protein] (PMID 25637687)
- crocin inhibits the reaction [Malathion results in increased cleavage of CASP3 protein] (PMID 35274200)
- crocin inhibits the reaction [Tartrazine results in increased expression of CASP3 protein] (PMID 32870427)
- crocin inhibits the reaction [Diazinon results in increased cleavage of CASP9 protein] (PMID 27353299)
- crocin inhibits the reaction [Malathion results in increased cleavage of CASP9 protein] (PMID 35274200)
- crocin inhibits the reaction [Arsenic Trioxide results in decreased activity of CAT protein] (PMID 32920515)
- crocin inhibits the reaction [Carbon Tetrachloride results in decreased activity of CAT protein] (PMID 25899501)
- crocin inhibits the reaction [Cyclophosphamide results in decreased activity of CAT protein] (PMID 23488790)
- crocin inhibits the reaction [Streptozocin results in decreased activity of CAT protein] (PMID 29409856)
- crocin inhibits the reaction [Tartrazine results in decreased activity of CAT protein] (PMID 29217164)
- crocin inhibits the reaction [Tartrazine results in decreased expression of CAT protein] (PMID 32870427)
- crocin inhibits the reaction [Diazinon results in increased activity of CKM protein] (PMID 23523949)
- crocin inhibits the reaction [Doxorubicin results in increased expression of CKMB protein] (PMID 26807765)
- [geniposide co-treated with phellodendrine co-treated with magnoflorine co-treated with Chlorogenic Acid co-treated with crocin co-treated with Flavonoids co-treated with Berberine Alkaloids] inhibits the reaction [[COL2A1 protein co-treated with Freund's Adjuvant] results in decreased abundance of Amino Acids] (PMID 24709313)
- [geniposide co-treated with phellodendrine co-treated with magnoflorine co-treated with Chlorogenic Acid co-treated with crocin co-treated with Flavonoids co-treated with Berberine Alkaloids] inhibits the reaction [[COL2A1 protein co-treated with Freund's Adjuvant] results in decreased abundance of Pantothenic Acid] (PMID 24709313)
- [geniposide co-treated with phellodendrine co-treated with magnoflorine co-treated with Chlorogenic Acid co-treated with crocin co-treated with Flavonoids co-treated with Berberine Alkaloids] inhibits the reaction [[COL2A1 protein co-treated with Freund's Adjuvant] results in decreased abundance of phenylpyruvic acid] (PMID 24709313)
- [geniposide co-treated with phellodendrine co-treated with magnoflorine co-treated with Chlorogenic Acid co-treated with crocin co-treated with Flavonoids co-treated with Berberine Alkaloids] inhibits the reaction [[COL2A1 protein co-treated with Freund's Adjuvant] results in increased abundance of Allantoin] (PMID 24709313)
- [geniposide co-treated with phellodendrine co-treated with magnoflorine co-treated with Chlorogenic Acid co-treated with crocin co-treated with Flavonoids co-treated with Berberine Alkaloids] inhibits the reaction [[COL2A1 protein co-treated with Freund's Adjuvant] results in increased abundance of Amino Acids] (PMID 24709313)
- [geniposide co-treated with phellodendrine co-treated with magnoflorine co-treated with Chlorogenic Acid co-treated with crocin co-treated with Flavonoids co-treated with Berberine Alkaloids] inhibits the reaction [[COL2A1 protein co-treated with Freund's Adjuvant] results in increased abundance of Carnitine] (PMID 24709313)
- [geniposide co-treated with phellodendrine co-treated with magnoflorine co-treated with Chlorogenic Acid co-treated with crocin co-treated with Flavonoids co-treated with Berberine Alkaloids] inhibits the reaction [[COL2A1 protein co-treated with Freund's Adjuvant] results in increased abundance of Citric Acid] (PMID 24709313)
- [geniposide co-treated with phellodendrine co-treated with magnoflorine co-treated with Chlorogenic Acid co-treated with crocin co-treated with Flavonoids co-treated with Berberine Alkaloids] inhibits the reaction [[COL2A1 protein co-treated with Freund's Adjuvant] results in increased abundance of Creatine] (PMID 24709313)
- [geniposide co-treated with phellodendrine co-treated with magnoflorine co-treated with Chlorogenic Acid co-treated with crocin co-treated with Flavonoids co-treated with Berberine Alkaloids] inhibits the reaction [[COL2A1 protein co-treated with Freund's Adjuvant] results in increased abundance of Creatinine] (PMID 24709313)
- [geniposide co-treated with phellodendrine co-treated with magnoflorine co-treated with Chlorogenic Acid co-treated with crocin co-treated with Flavonoids co-treated with Berberine Alkaloids] inhibits the reaction [[COL2A1 protein co-treated with Freund's Adjuvant] results in increased abundance of phenylacetylglycine] (PMID 24709313)
- [geniposide co-treated with phellodendrine co-treated with magnoflorine co-treated with Chlorogenic Acid co-treated with crocin co-treated with Flavonoids co-treated with Berberine Alkaloids] inhibits the reaction [[COL2A1 protein co-treated with Freund's Adjuvant] results in increased abundance of Succinic Acid] (PMID 24709313)
- [geniposide co-treated with phellodendrine co-treated with magnoflorine co-treated with Chlorogenic Acid co-treated with crocin co-treated with Flavonoids co-treated with Berberine Alkaloids] inhibits the reaction [[COL2A1 protein co-treated with Freund's Adjuvant] results in increased abundance of Uric Acid] (PMID 24709313)
- [geniposide co-treated with phellodendrine co-treated with magnoflorine co-treated with Chlorogenic Acid co-treated with crocin co-treated with Flavonoids co-treated with Berberine Alkaloids] inhibits the reaction [[COL2A1 protein co-treated with Freund's Adjuvant] results in increased abundance of Uridine] (PMID 24709313)
- [geniposide co-treated with phellodendrine co-treated with magnoflorine co-treated with Chlorogenic Acid co-treated with crocin co-treated with Flavonoids co-treated with Berberine Alkaloids] inhibits the reaction [[COL2A1 protein co-treated with Freund's Adjuvant] results in increased secretion of IL1B protein] (PMID 24709313)
- crocin results in increased expression of and results in increased phosphorylation of CREB1 protein (PMID 24401376)
- crocin inhibits the reaction [Diazinon affects the localization of CYCS protein] (PMID 23523949)
- crocin inhibits the reaction [Carbon Tetrachloride results in decreased expression of CYP2E1 mRNA] (PMID 32633567)
- crocin inhibits the reaction [Carbon Tetrachloride results in increased activity of CYP2E1 protein] (PMID 25899501)
- crocin inhibits the reaction [Tartrazine results in increased activity of GOT2 protein] (PMID 30657462)
- crocin inhibits the reaction [Carbon Tetrachloride results in increased activity of GPT protein] (PMID 32633567)
- crocin inhibits the reaction [Cisplatin results in increased activity of GPT protein] (PMID 32259551)
- crocin inhibits the reaction [Tartrazine results in increased activity of GPT protein] (PMID 30657462)
- crocin inhibits the reaction [Arsenic Trioxide results in decreased expression of HMOX1 protein] (PMID 32920515)
- crocin inhibits the reaction [Ethanol results in increased expression of HSPA1L mRNA] (PMID 25637687)
- crocin inhibits the reaction [Doxorubicin results in decreased expression of IL10 protein] (PMID 26807765)
- crocin inhibits the reaction [Cyclophosphamide results in increased expression of IL1B protein] (PMID 23488790)
- crocin inhibits the reaction [Doxorubicin results in increased expression of IL1B protein] (PMID 26807765)
- crocin inhibits the reaction [Arsenic Trioxide results in increased expression of IL6 mRNA] (PMID 32920515)
- crocin inhibits the reaction [Arsenic Trioxide results in increased expression of IL6 protein] (PMID 32920515)
- crocin inhibits the reaction [Carbon Tetrachloride results in increased expression of IL6 mRNA] (PMID 32633567)
- crocin inhibits the reaction [Carbon Tetrachloride results in increased expression of IL6 protein] (PMID 25899501, 32633567)
- crocin inhibits the reaction [Cyclophosphamide results in increased expression of IL6 protein] (PMID 23488790)
- crocin inhibits the reaction [Ethanol results in decreased expression of IL6 protein] (PMID 25637687)
- crocin inhibits the reaction [Streptozocin results in increased expression of IL6 protein] (PMID 29409856)
- crocin inhibits the reaction [Streptozocin results in decreased expression of INS1 protein] (PMID 29409856)
- crocin inhibits the reaction [Arsenic Trioxide results in decreased expression of KEAP1 protein] (PMID 32920515)
- crocin inhibits the reaction [Diazinon results in decreased expression of LDLR mRNA] (PMID 24132704)
- crocin inhibits the reaction [Blood Glucose results in increased lipidation of MAP1LC3B protein] (PMID 33021114)
- [Quercetin co-treated with crocin] inhibits the reaction [Blood Glucose results in increased lipidation of MAP1LC3B protein] (PMID 33021114)
- Quercetin promotes the reaction [crocin inhibits the reaction [Blood Glucose results in increased lipidation of MAP1LC3B protein]] (PMID 33021114)
- crocin inhibits the reaction [bisphenol A results in increased phosphorylation of MAPK1 protein] (PMID 28689058)
- crocin inhibits the reaction [Diazinon results in decreased phosphorylation of MAPK1 protein] (PMID 24132704)
- crocin inhibits the reaction [bisphenol A results in increased phosphorylation of MAPK3 protein] (PMID 28689058)
- crocin inhibits the reaction [Diazinon results in decreased phosphorylation of MAPK3 protein] (PMID 24132704)
- crocin inhibits the reaction [bisphenol A results in increased expression of MIR122 mRNA] (PMID 28689058)
- Cisplatin inhibits the reaction [crocin results in increased expression of MIR29B1 mRNA] (PMID 32259551)
- crocin inhibits the reaction [Cisplatin results in decreased expression of MIR29B1 mRNA] (PMID 32259551)
- Cisplatin inhibits the reaction [crocin results in increased expression of MIR9-1 mRNA] (PMID 32259551)
- crocin inhibits the reaction [Cisplatin results in decreased expression of MIR9-1 mRNA] (PMID 32259551)
- crocin inhibits the reaction [Ethanol results in increased activity of MPO protein] (PMID 25637687)
- crocin inhibits the reaction [Cisplatin results in increased expression of MYD88 mRNA] (PMID 32259551)
- crocin inhibits the reaction [Cisplatin results in increased expression of MYD88 protein] (PMID 32259551)
- crocin inhibits the reaction [Arsenic Trioxide results in decreased expression of NFE2L2 protein] (PMID 32920515)
- crocin inhibits the reaction [Cisplatin results in decreased expression of NFE2L2 protein] (PMID 32259551)
- crocin inhibits the reaction [Arsenic Trioxide results in decreased expression of NQO1 protein] (PMID 32920515)
- crocin inhibits the reaction [Carbon Tetrachloride results in decreased expression of PPARG protein] (PMID 32633567)
- crocin promotes the reaction [Quercetin inhibits the reaction [Blood Glucose results in increased phosphorylation of PRKAB1 protein]] (PMID 33021114)
- Quercetin promotes the reaction [crocin inhibits the reaction [Blood Glucose results in increased phosphorylation of PRKAB1 protein]] (PMID 33021114)
- crocin inhibits the reaction [Cyclophosphamide results in increased expression of PTGS2 protein] (PMID 23488790)
- crocin inhibits the reaction [Arsenic Trioxide results in increased expression of RELA protein] (PMID 32920515)
- crocin inhibits the reaction [Streptozocin results in increased expression of RELA protein] (PMID 29409856)
- Cisplatin inhibits the reaction [crocin results in decreased expression of SMAD2 protein] (PMID 32259551)
- crocin inhibits the reaction [Cisplatin results in increased expression of SMAD2 protein] (PMID 32259551)
- crocin inhibits the reaction [Malathion results in increased expression of SNCA mRNA] (PMID 35274200)
- crocin inhibits the reaction [Malathion results in increased expression of SNCA protein] (PMID 35274200)
- crocin inhibits the reaction [Tartrazine results in decreased expression of SOD1 protein] (PMID 32870427)
- crocin inhibits the reaction [Blood Glucose results in decreased expression of SQSTM1 protein] (PMID 33021114)
- crocin promotes the reaction [Quercetin inhibits the reaction [Blood Glucose results in decreased expression of SQSTM1 protein]] (PMID 33021114)
- Quercetin promotes the reaction [crocin inhibits the reaction [Blood Glucose results in decreased expression of SQSTM1 protein]] (PMID 33021114)
- crocin inhibits the reaction [Blood Glucose results in increased expression of TGFB1 protein] (PMID 33021114)
- crocin inhibits the reaction [Carbon Tetrachloride results in increased expression of TGFB1 mRNA] (PMID 32633567)
- crocin inhibits the reaction [Cisplatin results in increased expression of TGFB1 protein] (PMID 32259551)
- crocin inhibits the reaction [[Streptozocin co-treated with Dietary Fats] results in increased expression of TGFB1 protein] (PMID 33021114)
- crocin inhibits the reaction [Streptozocin results in increased expression of TGFB1 protein] (PMID 29409856)
- crocin promotes the reaction [Quercetin inhibits the reaction [Blood Glucose results in increased expression of TGFB1 protein]] (PMID 33021114)
- crocin promotes the reaction [Quercetin inhibits the reaction [[Streptozocin co-treated with Dietary Fats] results in increased expression of TGFB1 protein]] (PMID 33021114)
- Quercetin promotes the reaction [crocin inhibits the reaction [Blood Glucose results in increased expression of TGFB1 protein]] (PMID 33021114)
- Quercetin promotes the reaction [crocin inhibits the reaction [[Streptozocin co-treated with Dietary Fats] results in increased expression of TGFB1 protein]] (PMID 33021114)
- crocin inhibits the reaction [Cisplatin results in increased expression of TGFBR1 protein] (PMID 32259551)
- crocin inhibits the reaction [Cisplatin results in increased expression of TLR4 mRNA] (PMID 32259551)
- crocin inhibits the reaction [Cisplatin results in increased expression of TLR4 protein] (PMID 32259551)
- crocin inhibits the reaction [Streptozocin results in increased expression of TLR4 protein] (PMID 29409856)
- crocin inhibits the reaction [Arsenic Trioxide results in increased expression of TNF mRNA] (PMID 32920515)
- crocin inhibits the reaction [Arsenic Trioxide results in increased expression of TNF protein] (PMID 32920515)
- crocin inhibits the reaction [Carbon Tetrachloride results in increased expression of TNF mRNA] (PMID 32633567)
- crocin inhibits the reaction [Carbon Tetrachloride results in increased expression of TNF protein] (PMID 25899501)
- crocin inhibits the reaction [Cyclophosphamide results in increased expression of TNF protein] (PMID 23488790)
- crocin inhibits the reaction [Doxorubicin results in increased expression of TNF protein] (PMID 26807765)
- crocin inhibits the reaction [Ethanol results in decreased expression of TNF protein] (PMID 25637687)
- crocin inhibits the reaction [Doxorubicin results in increased expression of TNNT2 protein] (PMID 26807765)

Effects on cell and tissue processes:
- crocin inhibits the reaction [Cyclophosphamide results in increased acid phosphatase activity], in Liver (PMID 23488790)
- crocin inhibits the reaction [Cyclophosphamide results in increased acid phosphatase activity], in Spleen (PMID 23488790)
- crocin inhibits the reaction [Tartrazine results in increased antioxidant activity], in Liver (PMID 30657462)
- crocin inhibits the reaction [Ethanol results in increased apoptotic DNA fragmentation], in Stomach, Mucous Membrane (PMID 25637687)
- crocin inhibits the reaction [Arsenic Trioxide results in increased apoptotic process], in Myocytes, Cardiac (PMID 32920515)
- crocin inhibits the reaction [Doxorubicin results in increased apoptotic process], in Myocardium (PMID 26807765)
- crocin inhibits the reaction [[[Streptozocin co-treated with Dietary Fats] affects autophagy] which results in decreased expression of ATG5 protein], in Liver (PMID 33021114)
- crocin inhibits the reaction [[[Streptozocin co-treated with Dietary Fats] affects autophagy] which results in decreased expression of BECN1 protein], in Liver (PMID 33021114)
- crocin inhibits the reaction [[[Streptozocin co-treated with Dietary Fats] affects autophagy] which results in decreased expression of SQSTM1 protein], in Kidney (PMID 33021114)
- crocin inhibits the reaction [[[Streptozocin co-treated with Dietary Fats] affects autophagy] which results in decreased lipidation of MAP1LC3B protein], in Liver (PMID 33021114)
- crocin inhibits the reaction [[[Streptozocin co-treated with Dietary Fats] affects autophagy] which results in decreased phosphorylation of PRKAB1 protein], in Liver (PMID 33021114)
- crocin inhibits the reaction [[[Streptozocin co-treated with Dietary Fats] affects autophagy] which results in increased expression of ATG5 protein], in Kidney (PMID 33021114)
- crocin inhibits the reaction [[[Streptozocin co-treated with Dietary Fats] affects autophagy] which results in increased expression of BECN1 protein], in Kidney (PMID 33021114)
- crocin inhibits the reaction [[[Streptozocin co-treated with Dietary Fats] affects autophagy] which results in increased expression of SQSTM1 protein], in Liver (PMID 33021114)
- crocin inhibits the reaction [[[Streptozocin co-treated with Dietary Fats] affects autophagy] which results in increased lipidation of MAP1LC3B protein], in Kidney (PMID 33021114)
- crocin inhibits the reaction [[[Streptozocin co-treated with Dietary Fats] affects autophagy] which results in increased phosphorylation of PRKAB1 protein], in Kidney (PMID 33021114)
